Ortholog: ring-1,2-phenylacetyl-CoA epoxidase subunit PaaB
KEGG ortholog K02610
Symbol: paaB

Reactions catalysed
* Phenylacetyl-CoA + Oxygen + NADPH + H+ <=> 2-(1,2-Epoxy-1,2-dihydrophenyl)acetyl-CoA + H2O + NADP+ (R09838)

Pathways
* Phenylalanine metabolism (map00360)
* Metabolic pathways (map01100)
* Microbial metabolism in diverse environments (map01120)

Modules
* Phenylacetate degradation, phenylaxetate => acetyl-CoA/succinyl-CoA (M00878)

Genes in model organisms
* Escherichia coli K-12 MG1655: paaB

Cross-references
* COG: COG3460

References
* Ferrandez A et al. Catabolism of phenylacetic acid in Escherichia coli. Characterization of a new aerobic hybrid pathway. J Biol Chem 273:25974-86 (1998) PMID:9748275
* Teufel R et al. Bacterial phenylalanine and phenylacetate catabolic pathway revealed. Proc Natl Acad Sci U S A 107:14390-5 (2010) doi:10.1073/pnas.1005399107
* Teufel R et al. Studies on the mechanism of ring hydrolysis in phenylacetate degradation: a metabolic branching point. J Biol Chem 286:11021-34 (2011) doi:10.1074/jbc.M110.196667
